CYP26A1, cytochrome P450, family 26, subfamily A, polypeptide 1 (Homo sapiens)
============================================================

Lipid-related gene in the LIPID MAPS Proteome Database (LMP000567). Gene ID 1592. UniProt O43174.

Synonyms: CP26; CYP26; P450RAI; P450RAI1
Alternate names: cytochrome P450 26A1; hP450RAI; cytochrome P450RAI; retinoic acid 4-hydroxylase; P450, retinoic acid-inactivating, 1; retinoic acid-metabolizing cytochrome; cytochrome P450 retinoic acid-inactivating 1; cytochrome P450, subfamily XXVIA, polypeptide 1
Map Location: 10q23-q24
EC Number: 1.14.-.-
Summary: This gene encodes a member of the cytochrome P450 superfamily of enzymes. The cytochrome P450 proteins are monooxygenases which catalyze many reactions involved in drug metabolism and synthesis of cholesterol, steroids and other lipids. This endoplasmic reticulum protein acts on retinoids, including all-trans-retinoic acid (RA), with both 4-hydroxylation and 18-hydroxylation activities. This enzyme regulates the cellular level of retinoic acid which is involved in regulation of gene expression in both embryonic and adult tissues. Two alternatively spliced transcript variants of this gene, which encode the distinct isoforms, have been reported. [provided by RefSeq, Jul 2008]
Cofactor: Name=heme; Xref=ChEBI
Function: Plays a key role in retinoic acid metabolism. Acts on retinoids, including all-trans-retinoic acid (RA) and its stereoisomer 9-cis-RA. Capable of both 4-hydroxylation and 18- hydroxylation. Responsible for generation of several hydroxylated forms of RA, including 4-OH-RA, 4-oxo-RA and 18-OH-RA.
Induction: By retinoic acid.
Similarity: Belongs to the cytochrome P450 family.
Subcellular Location: Endoplasmic reticulum membrane; Peripheral membrane protein. Microsome membrane; Peripheral membrane protein.
Tissue Specificity: Highest levels in adult liver, heart, pituitary gland, adrenal gland, placenta and regions of the brain.
GO function: heme binding (NAS); iron ion binding (IEA); oxygen binding (TAS); retinoic acid 4-hydroxylase activity (IDA); retinoic acid binding (IDA)
GO process: anterior/posterior pattern specification (IEA); cellular response to retinoic acid (IEA); central nervous system development (IEA); metabolic process (TAS); negative regulation of retinoic acid receptor signaling pathway (TAS); neural crest cell development (IEA); retinoic acid catabolic process (IDA); retinoic acid receptor signaling pathway (IEA); small molecule metabolic process (TAS); vitamin metabolic process (TAS); xenobiotic metabolic process (TAS)
GO component: endoplasmic reticulum membrane (TAS)
Domains: Cytochrome P450; Cytochrome P450, E-class, group IV; Cytochrome P450, conserved site